Pathway figure: Schematic representation showing downregulation of miR‐205 by ErbB2 signaling via Ras/Raf/MEK/ERK pathway
Paper: ErbB2 signaling epigenetically suppresses microRNA‐205 transcription via Ras/Raf/MEK/ERK pathway in breast cancer. Takuya Hasegawa, et al. FEBS Open Bio. 2017 Aug;7(8):1154-1165. PMC5537069, F6
Candidate Homo sapiens genes, from OCR of the figure and alias matching: ERBB2, MIR205HG, MIR205

Caption: Schematic representation showing downregulation of miR‐205 by ErbB2 signaling via Ras/Raf/MEK/ERK pathway. ErbB2 signaling via Ras/Raf/MEK/ERK pathway leads to hypermethylation of the CpG‐rich regions of the promoters of MIR205HG and MIR205 by inducing DNMT family, resulting in downregulation of miR‐205 expression.
